Candidate Homo sapiens genes, from OCR of the figure and alias matching: GNMT, CBS, AHCY

Caption: Systemic damage responses of the fat body methionine metabolism (A) Methionine metabolism in Drosophila. Methionine is converted to SAM by Sams. SAM provides a methyl group for various methyltransferases including Gnmt, and becomes SAH. SAH is further metabolized into homocysteine, which is either regenerated into methionine, or converted into cystathionine through the transsulfuration pathway. SAM also provides an aminopropyl group to synthesize polyamines, such as spermidine and spermine. SAM: S-adenosylmethionine, Sams: SAM synthase, Gnmt: glycine n-methyltransferase, SAH: S-adenosylhomocysteine, CBS: cystathionine β synthase, Ahcy: adenosylhomocysteinases. (B) Enhancement of SAM metabolism in the fat body affects energy wasting and aging. Defects in apoptosis cause necrosis that triggers a systemic immune response including Toll activation in the fat body. dFoxO is activated concomitantly, and induces Gnmt that converts SAM into SAH, possibly functioning as an adaptive response against energy wasting. As aging proceeds, Gnmt is upregulated in the fat body however SAM level is also increased. Enhancing the dFoxO-Gnmt axis rescues age-dependent SAM accumulation and extends the lifespan. (C) Fat body methionine metabolism remotely regulates local tissue repair. Local disc injury non-autonomously affects methionine metabolism in the fat body via an unidentified “Help Me” signal. In turn, appropriate regulation of methionine metabolism in the fat body is required for sufficient tissue repair in damaged discs.
Paper: How tissue damage MET metabolism: Regulation of the systemic damage response. Soshiro Kashio, et al. Fly (Austin). 2017;11(1):27-36. PMC5354237, F2
Pathway figure: Systemic damage responses of the fat body methionine metabolism (A) Methionine metabolism in Drosophila
